Tryptophan metabolism in Sus scrofa (Pig)

Class: Amino-acid metabolism

Member: Glutaryl-CoA dehydrogenase, mitochondrial, gene GCDH, UniProt P81140, EC 1.3.8.6
  glutaryl-CoA + oxidized [electron-transfer flavoprotein] + 2 H(+) = (2E)-butenoyl-CoA + reduced [electron-transfer flavoprotein] + CO2 [RHEA:13389]
  Cofactors: FAD
  Location: Mitochondrion matrix
  Function: Catalyzes the oxidative decarboxylation of glutaryl-CoA to crotonyl-CoA and CO(2) in the degradative pathway of L-lysine, L-hydroxylysine, and L-tryptophan metabolism. It uses electron transfer flavoprotein as its electron acceptor.
